ATP + D-Ribose 5-phosphate = AMP + D-5-Phospho-ribosyl 1-diphosphate ( Pentose phosphate cycle )

Organism: Homo sapiens
Source: INOH (Pathway Commons 12)

Steps:

Step 1: Phosphorylation
Equation: D-5-Phospho-ribosyl 1-diphosphate + AMP <=> D-Ribose 5-phosphate + ATP
Takes place in: cell
Catalysed by: PRPS1L1 | PRPS1 | PRPS2
Where:
  D-5-Phospho-ribosyl 1-diphosphate = 5-O-phosphono-alpha-D-ribofuranosyl diphosphate
Follows, from another pathway: ATP + D-Ribose 5-phosphate = AMP + D-5-Phospho-ribosyl 1-diphosphate ( Pentose phosphate cycle )

Members (2): PRPS1L1, PRPS2
Rattus norvegicus genes: Prps1